ATP + D-Ribose 5-phosphate = AMP + D-5-Phospho-ribosyl 1-diphosphate ( Purine nucleotides and Nucleosides metabolism )
Source: INOH, through Pathway Commons. Organism: Homo sapiens.
Genes (2): PRPS1L1, PRPS2
Small molecules (4): 5-O-phosphono-alpha-D-ribofuranosyl diphosphate; ATP; D-Ribose 5-phosphate; adenosine 5'-monophosphate
These relations were computed from reaction records, so a cited paper may support only one of the underlying steps. Where INOH names a whole class, such as kinases, every member is listed, tested or not.

Relations between its molecules:
- D-Ribose 5-phosphate is consumed under control of PRPS1L1; PRPS2 [PMID 8253776].
- Each of adenosine 5'-monophosphate, 5-O-phosphono-alpha-D-ribofuranosyl diphosphate is consumed under control of PRPS1L1, PRPS2.
- D-Ribose 5-phosphate is used to produce 5-O-phosphono-alpha-D-ribofuranosyl diphosphate, adenosine 5'-monophosphate.
- Each of adenosine 5'-monophosphate, 5-O-phosphono-alpha-D-ribofuranosyl diphosphate is used to produce ATP, D-Ribose 5-phosphate.
- Each of PRPS1L1, PRPS2 controls production of 5-O-phosphono-alpha-D-ribofuranosyl diphosphate, D-Ribose 5-phosphate, adenosine 5'-monophosphate.
- adenosine 5'-monophosphate reacts with 5-O-phosphono-alpha-D-ribofuranosyl diphosphate.